Reaction: 4-demethylpremithracinone (MNXM1372567) + 2 NADP(+) (MNXM5) + H2O (WATER) = (4S)-2-acetyl-3,4,8,10,11,12-hexahydroxy-1,4-dihydrotetracen-1-one (MNXM1372600) + H(+) (MNXM1) + O2 (MNXM735438) + 2 NADPH (MNXM738702)
Mass and charge balanced.
Compounds:
- 4-demethylpremithracinone (MNXM1372567; seedM:cpd24317), C20H14O9, charge -2, SMILES CC(=O)C1=C([O-])[C@@]2(O)C([O-])=C3C(=C[C@H]2[C@H](O)C1=O)C=C1C=C(O)C=C(O)C1=C3O
- NADP(+) (MNXM5; chebi:58349), C21H25N7O17P3, charge -3, SMILES NC(=O)C1=CC=C[N+]([C@@H]2O[C@H](COP(=O)([O-])OP(=O)([O-])OC[C@H]3O[C@@H](N4C=NC5=C4N=CN=C5N)[C@H](OP(=O)([O-])[O-])[C@@H]3O)[C@@H](O)[C@H]2O)=C1
- H2O (WATER; mnx:WATER), H2O, charge 0, SMILES [H]O[H]
- (4S)-2-acetyl-3,4,8,10,11,12-hexahydroxy-1,4-dihydrotetracen-1-one (MNXM1372600; seedM:cpd24316), C20H13O8, charge -1, SMILES CC([O-])=C1C(=O)C2=C(C=C3C=C4C=C(O)C=C(O)C4=C(O)C3=C2O)[C@H](O)C1=O
- H(+) (MNXM1; mnx:PROTON), H, charge 1, SMILES [H+]
- O2 (MNXM735438; chebi:15379), O2, charge 0, SMILES O=O
- NADPH (MNXM738702; chebi:57783), C21H26N7O17P3, charge -4, SMILES NC(=O)C1=CN([C@@H]2O[C@H](COP(=O)([O-])OP(=O)([O-])OC[C@H]3O[C@@H](N4C=NC5=C4N=CN=C5N)[C@H](OP(=O)([O-])[O-])[C@@H]3O)[C@@H](O)[C@H]2O)C=CC1

The same reaction in each source database:
- ModelSEED: 2 NADPH + O2 + 2 H+ + (4S)-2-acetyl-3,4,8,10,11,12-hexahydroxy-1,4-dihydrotetracen-1-one = H2O + 2 NADP + 4-demethylpremithracinone

Names: (4S)-2-acetyl-3,4,8,10,11,12-hexahydroxy-1,4-dihydrotetracen-1-one monooxygenase; RXN-13389.c

Source identifiers: ModelSEED rxn23638
MetaNetX MNXR197462
